EC 3.2.1.21: beta-glucosidase (BRENDA) (part 27 of 32)
Reaction: Hydrolysis of terminal, non-reducing beta-D-glucosyl residues with release of beta-D-glucose

Protein in Trichoderma viride: studied in [Voragen 1988, Beldman 1985]
Natural substrates and products in Trichoderma viride: xylan + H2O -> beta-D-glucose + ? (moderately active) [Voragen 1988]; cellulose + H2O -> beta-D-glucose + ? (H3PO4-swollen) [Beldman 1985]
Substrates and products in Trichoderma viride: 4-nitrophenyl beta-D-glucopyranoside + H2O -> 4-nitrophenol + D-glucopyranose [Voragen 1988, Beldman 1985]; 4-nitrophenyl beta-D-xylopyranoside + H2O -> 4-nitrophenol + beta-D-xylose (highly active) [Voragen 1988]; Avicel + H2O -> beta-D-glucose + ? (moderately active) [Voragen 1988, Beldman 1985]; carboxymethyl-cellulose + H2O -> beta-D-glucose + ? (low activity) [Voragen 1988, Beldman 1985]
Specific activity in Trichoderma viride: 0.4 µmol/min/mg [Voragen 1988]
Source tissue in Trichoderma viride: commercial preparation [Voragen 1988]; commercial preparation (Maxazyme Cl) [Beldman 1985]
Post-translational modification in Trichoderma viride: glycoprotein [Voragen 1988]
Molecular weight in Trichoderma viride: 76000 Da (gel filtration) [Voragen 1988]; 76000 Da (SDS-PAGE) [Beldman 1985]
pH optimum in Trichoderma viride: 4.7 [Voragen 1988]
Temperature optimum in Trichoderma viride: 52 °C [Beldman 1985]
Purification in Trichoderma viride: to homogeneity, crude enzyme preparation by further chromatography steps [Voragen 1988]; to homogeneity, further preparation of commercial cellulase preparation [Beldman 1985]
Names used in Trichoderma viride: beta-glucosidase I [Voragen 1988]

Protein in Sclerocleista ornata: studied in [Yeoh 1986]
Substrates and products in Sclerocleista ornata: 4-nitrophenyl beta-D-glucopyranoside + H2O -> 4-nitrophenol + D-glucopyranose [Yeoh 1986]
Inhibitors (-) in Sclerocleista ornata: Ag2+ (58% inhibition at 1 mM) [Yeoh 1986]; beta-D-glucose (competitive inhibition, Ki: 5.13 mM) [Yeoh 1986]; cellobiose (62% non-competitive inhibition at 5 mM) [Yeoh 1986]; D-glucono-1,5-lactone (46% non-competitve inhibition at 1 mM) [Yeoh 1986]; EDTA (39% inhibition at 10 mM) [Yeoh 1986]; Fe2+ (slight inhibition at 1 mM) [Yeoh 1986]; gentiobiose (64% non-competitive inhibition at 5 mM) [Yeoh 1986]; laminaribiose (42% non-competitive inhibition at 5 mM) [Yeoh 1986]; Mg2+ (slight inhibition at 1 mM) [Yeoh 1986]; Mn2+ (moderate inhibition at 10 mM) [Yeoh 1986]
KM in Sclerocleista ornata: 0.76 mM for 4-nitrophenyl-beta-D-glucopyranoside [Yeoh 1986]
Localisation in Sclerocleista ornata: extracellular [Yeoh 1986]
Source tissue in Sclerocleista ornata: cell culture [Yeoh 1986]
pH optimum in Sclerocleista ornata: 4.6 [Yeoh 1986]
Temperature optimum in Sclerocleista ornata: 60 °C [Yeoh 1986]
Organic solvents in Sclerocleista ornata: Methanol (unstable above 50%, v/v) [Yeoh 1986]

Protein in Scytalidium lignicola: studied in [Desai 1983]
Natural substrates and products in Scytalidium lignicola: 4-O-beta-D-glucopyranosyl-D-glucose + H2O -> beta-D-glucose + D-glucose (cellobiose) [Desai 1983]
Substrates and products in Scytalidium lignicola: 2-nitrophenyl beta-D-xylopyranoside + H2O -> 2-nitrophenol + beta-D-xylopyranose [Desai 1983]; 4-nitrophenyl beta-cellobioside + 2 H2O -> 4-nitrophenol + 2 beta-D-glucose [Desai 1983]; 4-nitrophenyl beta-D-glucopyranoside + H2O -> 4-nitrophenol + D-glucopyranose (substrate with highest affinity) [Desai 1983]; cellobiose + H2O -> 2 beta-D-glucose [Desai 1983]
Inhibitors (-) in Scytalidium lignicola: beta-D-glucose (strong, non-competitive inhibition, Ki: 5 mM) [Desai 1983]
KM in Scytalidium lignicola: 0.2 mM for 4-nitrophenyl-beta-D-glucopyranoside [Desai 1983]; 2.85 mM for cellobiose [Desai 1983]
Specific activity in Scytalidium lignicola: 167.5 µmol/min/mg [Desai 1983]
Localisation in Scytalidium lignicola: extracellular [Desai 1983]
Source tissue in Scytalidium lignicola: cell culture (2 forms, beta-glucosidase I and II) [Desai 1983]
Molecular weight in Scytalidium lignicola: 69000 Da (beta-glucosidase II, SDS-PAGE) [Desai 1983]; 74000 Da (beta-glucosidase I, SDS-PAGE) [Desai 1983]
pH optimum in Scytalidium lignicola: 5 [Desai 1983]
Temperature optimum in Scytalidium lignicola: 55 °C [Desai 1983]
Thermal stability in Scytalidium lignicola: 30 °C (stable for 24 h) [Desai 1983]
Purification in Scytalidium lignicola: to homogeneity, chromatography techniques [Desai 1983]

Protein in Digitalis lanata: studied in [Hornberger 2000]
Natural substrates and products in Digitalis lanata: digitoxigenin cellobioside + 2 H2O -> digitoxigenin + 2 beta-D-glucose (38% of activity with glucoevatromonoside) [Hornberger 2000]; glucoevatromonoside + H2O -> evatromonoside + beta-D-glucose [Hornberger 2000]; glucogitoroside + H2O -> gitoroside + beta-D-glucose (38% of activity with glucoevatromonoside) [Hornberger 2000]; glucoquinovosidodigitoxigenin + H2O -> quinovosidodigitoxigenin + beta-D-glucose (38% of activity with glucoevatromonoside) [Hornberger 2000]
Substrates and products in Digitalis lanata: p-nitrophenyl-beta-D-glucopyranoside + H2O -> p-nitrophenol + beta-D-glucose [Hornberger 2000]
Inhibitors (-) in Digitalis lanata: Phenylmercuriacetate (0.1 mM, 80% inhibition, 1 mM, complete inhibition, activity is restored by addition of 10 mM beta-mercaptoethanol) [Hornberger 2000]
Source tissue in Digitalis lanata: leaf [Hornberger 2000]
Subunits in Digitalis lanata: monomer (1 * 65000, SDS-PAGE) [Hornberger 2000]
Molecular weight in Digitalis lanata: 65000 Da (1 * 65000, SDS-PAGE) [Hornberger 2000]; 70000 Da (gel filtration) [Hornberger 2000]
pH optimum in Digitalis lanata: 6 [Hornberger 2000]
pH range in Digitalis lanata: 4.6-7 (50% of maximal activity at pH 5.0 and pH 7.0, respectively) [Hornberger 2000]
Temperature optimum in Digitalis lanata: 50 °C [Hornberger 2000]
Temperature range in Digitalis lanata: 35-60 °C (50% of maximal activity at 35°C and 55°C, no activity above 60°C) [Hornberger 2000]
pI in Digitalis lanata: 6 (isoelectric focusing) [Hornberger 2000]
Purification in Digitalis lanata: ammonium sulfate, Source Q, Macrosep, Superdex 200, hydroxyapatite [Hornberger 2000]
Names used in Digitalis lanata: CGHII [Hornberger 2000]

Protein in Anoxybacillus flavithermus subsp. yunnanensis: S5U834 [Liu 2017]
Substrates and products in Anoxybacillus flavithermus subsp. yunnanensis: 2-nitrophenyl beta-D-glucopyranoside + H2O -> 2-nitrophenol + beta-D-glucose (51% of the activity with 4-nitrophenyl beta-D-glucopyranoside) [Liu 2017]; 4-nitrophenyl beta-D-glucopyranoside + H2O -> 4-nitrophenol + beta-D-glucose [Liu 2017]; cellobiose + H2O -> 2 D-glucose (17.5% of the activity with 4-nitrophenyl beta-D-glucopyranoside) [Liu 2017]
Inhibitors (-) in Anoxybacillus flavithermus subsp. yunnanensis: Fe2+ (5 mM, 77% residual activity) [Liu 2017]; SDS (5 mM, 4% residual activity) [Liu 2017]; Triton X-100 (1%, 91% residual activity) [Liu 2017]
KM in Anoxybacillus flavithermus subsp. yunnanensis: 0.29 mM for 4-nitrophenyl beta-D-glucopyranoside (pH 7.0, 60°C) [Liu 2017]; 12.3 mM for cellobiose (pH 7.0, 60°C) [Liu 2017]
Subunits in Anoxybacillus flavithermus subsp. yunnanensis: x * 52000, SDS-PAGE and calculated [Liu 2017]
pH optimum in Anoxybacillus flavithermus subsp. yunnanensis: 7 [Liu 2017]
pH range in Anoxybacillus flavithermus subsp. yunnanensis: 7-8.5 (more than 80% of maximum activity) [Liu 2017]
Temperature optimum in Anoxybacillus flavithermus subsp. yunnanensis: 60 °C [Liu 2017]
Temperature range in Anoxybacillus flavithermus subsp. yunnanensis: 70 °C (50% of maximum activity) [Liu 2017]
Thermal stability in Anoxybacillus flavithermus subsp. yunnanensis: 60 °C (hlaf-life 10 h) [Liu 2017]
Cloning in Anoxybacillus flavithermus subsp. yunnanensis: expression in Escherichia coli [Liu 2017]
Application in Anoxybacillus flavithermus subsp. yunnanensis: degradation (the supplementation of BglP significantly enhances the glucose yield from sugarcane bagasse, especially in the presence of high concentrations of glucose or xylose) [Liu 2017]
Names used in Anoxybacillus flavithermus subsp. yunnanensis: BglP [Liu 2017]

Protein in Niallia circulans subsp. alkalophilus: studied in [Paavilainen 1993, Hakulinen 2000]
Natural substrates and products in Niallia circulans subsp. alkalophilus: 4-O-beta-D-glucopyranosyl-D-glucose + H2O -> beta-D-glucose + D-glucose (cellobiose) [Paavilainen 1993]; 6-O-beta-D-glucopyranosyl-D-glucose + H2O -> beta-D-glucose + D-glucose (low activity) [Paavilainen 1993]; 6-O-beta-D-glucopyranosyl-D-glucose + H2O -> beta-D-glucose + D-glucose (gentiobiose) [Paavilainen 1993]
Substrates and products in Niallia circulans subsp. alkalophilus: (2-hydroxymethylphenyl)-beta-D-glucopyranoside + H2O -> 2-hydroxymethylphenol + beta-D-glucose (salicin) [Paavilainen 1993]; 2-nitrophenyl beta-D-galactopyranoside + H2O -> 2-nitrophenol + beta-D-galactopyranose (low activity) [Paavilainen 1993]; 2-nitrophenyl beta-D-glucopyranoside + H2O -> 2-nitrophenol + D-glucopyranose [Paavilainen 1993]; 4-nitrophenyl beta-D-galactoside + H2O -> 4-nitrophenol + beta-D-galactose (low activity) [Paavilainen 1993]; 4-nitrophenyl beta-D-glucopyranoside + H2O -> 4-nitrophenol + D-glucopyranose [Paavilainen 1993]
Localisation in Niallia circulans subsp. alkalophilus: intracellular [Paavilainen 1993]
Source tissue in Niallia circulans subsp. alkalophilus: cell culture [Paavilainen 1993]
Subunits in Niallia circulans subsp. alkalophilus: octamer (composed of 8 identical subunits, ability of each octamer to link with each other to form long polymeric assemblies, crystal structure analysis) [Hakulinen 2000]
Molecular weight in Niallia circulans subsp. alkalophilus: 51300 Da (deduced from amino acid composition) [Paavilainen 1993]
Crystal structure in Niallia circulans subsp. alkalophilus: 2.7 A resolution [Hakulinen 2000]
Cloning in Niallia circulans subsp. alkalophilus: gene identification in Escherichia coli [Paavilainen 1993]
Purification in Niallia circulans subsp. alkalophilus: to homogeneity, NAD+ affinity chromatography [Paavilainen 1993]
Names used in Niallia circulans subsp. alkalophilus: Bgl [Paavilainen 1993]

Protein in Sporotrichum pulverulentum: studied in [Deshpande 1988]
Natural substrates and products in Sporotrichum pulverulentum: 4-O-beta-D-glucopyranosyl-D-glucose + H2O -> beta-D-glucose + D-glucose (cellobiose) [Deshpande 1988]
Substrates and products in Sporotrichum pulverulentum: 4-nitrophenyl beta-D-glucopyranoside + H2O -> 4-nitrophenol + D-glucopyranose [Deshpande 1988]; cellobiose + H2O -> 2 beta-D-glucose [Deshpande 1988]
Inhibitors (-) in Sporotrichum pulverulentum: D-glucono-1,5-lactone (competitive inhibition, Ki: 0.0004 mM for enzyme A, Ki: 0.0015 mM for enzyme B, Ki: 0.12 mM for cell wall bound enzyme) [Deshpande 1988]
KM in Sporotrichum pulverulentum: 0.002 mM for 4-nitrophenyl-beta-D-glucopyranoside (cell wall bound enzyme) [Deshpande 1988]; 0.15 mM for 4-nitrophenyl-beta-D-glucopyranoside (for enzyme A) [Deshpande 1988]; 0.21 mM for 4-nitrophenyl-beta-D-glucopyranoside (for enzyme B) [Deshpande 1988]; 3.7 mM for cellobiose (for enzyme B) [Deshpande 1988]; 4.5 mM for cellobiose (for enzyme A) [Deshpande 1988]
Specific activity in Sporotrichum pulverulentum: 79-102 µmol/min/mg (5 different forms from culture filtrate) [Deshpande 1988]
Localisation in Sporotrichum pulverulentum: extracellular (high extracellular activities, if cellulose serves as carbon source) [Deshpande 1988]; membrane (cell bound activity if cellobiose dominating in the medium) [Deshpande 1988]
Source tissue in Sporotrichum pulverulentum: cell culture (five different forms in culture filtrate, 1 form cell-wall bound) [Deshpande 1988]
Molecular weight in Sporotrichum pulverulentum: 165000-182000 Da (gel filtration, five different forms in culture filtrate) [Deshpande 1988]
Purification in Sporotrichum pulverulentum: to homogeneity, five different extracellular forms, chromatography steps [Deshpande 1988]
Names used in Sporotrichum pulverulentum: 1,4-beta-glucosidase [Deshpande 1988]

Protein in Bombyx mori: Q86D78 (silkworm, class 2 enzyme) [Byeon 2005]
Substrates and products in Bombyx mori: cellobiose + H2O -> 2 D-glucose (recombinant enzyme) [Byeon 2005]; lactose + H2O -> D-glucose + D-galactose (recombinant enzyme) [Byeon 2005]; no activity of the recombinant enzyme with salicin [Byeon 2005]
Specific activity in Bombyx mori: 665 µmol/min/mg (purified recombinant enzyme, substrate cellobiose) [Byeon 2005]
Source tissue in Bombyx mori: midgut (larval, specific expression only during feeding period) [Byeon 2005]
Post-translational modification in Bombyx mori: glycoprotein (the enzyme is N-glycosylated at residue N43 and N237, which is not essential for activity) [Byeon 2005]
pH optimum in Bombyx mori: 6-7 (recombinant enzyme) [Byeon 2005]
pH range in Bombyx mori: 4-10 [Byeon 2005]
Temperature optimum in Bombyx mori: 35 °C (recombinant enzyme) [Byeon 2005]
Temperature range in Bombyx mori: 15-48 °C [Byeon 2005]
pI in Bombyx mori: 4.8 (amino acid sequence calculation) [Byeon 2005]
pH stability in Bombyx mori: 6-7 (recombinant enzyme, stable) [Byeon 2005]
Thermal stability in Bombyx mori: 50 °C (stable for at least 10 min, recombinant enzyme) [Byeon 2005]; 55 °C (inactivation, recombinant enzyme) [Byeon 2005]
Cloning in Bombyx mori: single gene, genomic organization, DNA and amino acid sequence determination and analysis, expression in Spodoptera frugiperda Sf9 cells using the baculovirus infection system [Byeon 2005]
Purification in Bombyx mori: recombinant enzyme 1112.2fold from Spodoptera frugiperda Sf9 cells by ammonium sulfate fractionation, gel filtration and anion exchange chromatography, cleavage of the signal peptide [Byeon 2005]

Protein in Dioscorea caucasica: studied in [Gurielidze 2004]
Natural substrates and products in Dioscorea caucasica: deltoside + H2O -> ? (specific degradation) [Gurielidze 2004]; oligofurostanosides + H2O -> ? (the specific degradation of the oligofurostanosides helps to maintain their furostanol structure of steroid glycosides is necessary for their transport within the leaf and from the leaf to the rhizome) [Gurielidze 2004]
Substrates and products in Dioscorea caucasica: 4-nitrophenyl beta-D-glucopyranoside + H2O -> 4-nitrophenol + beta-D-glucose (aryl beta-glucosidase activity) [Gurielidze 2004]; deltoside + H2O -> ? (specific degradation, oligofurostanoside-specific beta-glucosidase) [Gurielidze 2004]; the plant contains the oligofurostanoside-specific beta-glucosidase and an aryl beta-glucosidase [Gurielidze 2004]; oligofurostanosides + H2O -> ? (specific degradation by the oligofurostanoside-specific beta-glucosidase) [Gurielidze 2004]
Specific activity in Dioscorea caucasica: 0.1 µmol/min/mg (chloroplasts, substrate deltoside) [Gurielidze 2004]; 1.85 µmol/min/mg (thylakoid membrane, substrate deltoside) [Gurielidze 2004]
Localisation in Dioscorea caucasica: thylakoid membrane [Gurielidze 2004]
Source tissue in Dioscorea caucasica: epidermis [Gurielidze 2004]; idioblast (epidermal) [Gurielidze 2004]; leaf [Gurielidze 2004]
pH optimum in Dioscorea caucasica: 6.8 (assay at) [Gurielidze 2004]
Temperature optimum in Dioscorea caucasica: 37 °C (assay at) [Gurielidze 2004]
Purification in Dioscorea caucasica: partially, subcellular fractionation, sucrose density gradient centrifugation [Gurielidze 2004]
Names used in Dioscorea caucasica: oligofurostanoside-specific beta-glucosidase [Gurielidze 2004]

Protein in Lotus japonicus: studied in [Morant 2008]
Substrates and products in Lotus japonicus: linamarin + H2O -> acetone cyanhydrin + D-glucose [Morant 2008]; lotaustralin + H2O -> (2R)-2-hydroxy-2-methylbutanenitrile + D-glucose [Morant 2008]; rhodiocyanoside A + H2O -> (Z)-4-hydroxy-2-methyl-2-butenenitrile + D-glucose [Morant 2008]
KM in Lotus japonicus: 0.19 mM for rhodiocyanoside A (pH 6.5, 30°C) [Morant 2008]; 0.69 mM for lotaustralin (pH 6.5, 30°C) [Morant 2008]; 6.6 mM for linamarin (pH 6.5, 30°C) [Morant 2008]
Source tissue in Lotus japonicus: aerial part (LjBGD2 and LjBGD4, young leaves) [Morant 2008]; mesophyll [Morant 2008]; palisade parenchyma [Morant 2008]; root (LjBGD7) [Morant 2008]
Molecular weight in Lotus japonicus: 55900 Da (LjBGD2, SDS-PAGE) [Morant 2008]; 56900 Da (LjBGD4, SDS-PAGE) [Morant 2008]
Cloning in Lotus japonicus: in Arabidopsis thaliana [Morant 2008]
Names used in Lotus japonicus: LjBGD2 [Morant 2008]; LjBGD4 [Morant 2008]; LjBGD7 [Morant 2008]

Protein in Bifidobacterium breve: studied in [Nunoura 1996]
Substrates and products in Bifidobacterium breve: 4-nitrophenyl beta-D-fucoside + H2O <=> 4-nitrophenol + beta-D-fucose (transferase activity for the beta-D-fucosyl group, not for a beta-D-glucosyl group, fucosidase activity specific for intestinal flora) [Nunoura 1996]; 4-nitrophenyl beta-D-galactoside + H2O -> 4-nitrophenol + beta-D-galactose (low activity) [Nunoura 1996]; 4-nitrophenyl beta-D-glucopyranoside + H2O -> 4-nitrophenol + D-glucopyranose [Nunoura 1996]; 4-nitrophenyl beta-D-xylopyranoside + H2O -> 4-nitrophenol + beta-D-xylose (low activity) [Nunoura 1996]
KM in Bifidobacterium breve: 0.7 mM for 4-nitrophenyl-beta-D-fucoside [Nunoura 1996]; 1.3 mM for 4-nitrophenyl-beta-D-glucopyranoside [Nunoura 1996]
Localisation in Bifidobacterium breve: extracellular (increasing activity by acclimation with cellobiose) [Nunoura 1996]
Source tissue in Bifidobacterium breve: cell culture [Nunoura 1996]
Subunits in Bifidobacterium breve: monomer (1 * 47000-48000, SDS-PAGE, native gradient PAGE) [Nunoura 1996]
Molecular weight in Bifidobacterium breve: 47000-48000 Da (native gradient PAGE) [Nunoura 1996]
pH optimum in Bifidobacterium breve: 5.5 [Nunoura 1996]
Temperature optimum in Bifidobacterium breve: 45 °C [Nunoura 1996]
pH stability in Bifidobacterium breve: 5-7 (stable within, kept at 4°C) [Nunoura 1996]
Thermal stability in Bifidobacterium breve: 40 °C (stable up to) [Nunoura 1996]
Purification in Bifidobacterium breve: to homogeneity, chromatography steps [Nunoura 1996]

Protein in Trichoderma koningii: studied in [Wood 1988, Sorensen 2013]
Substrates and products in Trichoderma koningii: 2-nitrophenyl beta-D-glucopyranoside + H2O -> 2-nitrophenol + D-glucopyranose [Wood 1988]; 4-nitrophenyl beta-D-glucopyranoside + H2O -> 4-nitrophenol + D-glucopyranose [Sorensen 2013]; cellobiose + H2O -> 2 beta-D-glucose [Sorensen 2013]
Inhibitors (-) in Trichoderma koningii: D-glucono-1,5-lactone (beta-glucosidase 1, Ki: 1.8 mM, beta-glucosidase 2, Ki: 1.17 mM) [Wood 1988]
KM in Trichoderma koningii: 0.37 mM for 2-Nitrophenyl-beta-D-glucopyranoside (beta-glucosidase 1) [Wood 1988]; 0.85 mM for 2-Nitrophenyl-beta-D-glucopyranoside (beta-glucosidase 2) [Wood 1988]; 2.67 mM for 4-nitrophenyl beta-D-glucopyranoside (pH and temperature not specified in the publication) [Sorensen 2013]
Specific activity in Trichoderma koningii: 47.8 µmol/min/mg (beta-glucosidase 1) [Wood 1988]; 92.9 µmol/min/mg (beta-glucosidase 2) [Wood 1988]
Localisation in Trichoderma koningii: extracellular [Wood 1988]
Source tissue in Trichoderma koningii: cell culture [Wood 1988]
Molecular weight in Trichoderma koningii: 39800 Da (gel filtration) [Wood 1988]
pH optimum in Trichoderma koningii: 5 [Sorensen 2013]
Temperature optimum in Trichoderma koningii: 50 °C [Sorensen 2013]
Purification in Trichoderma koningii: to homogeneity, chromatography steps, isoelectric focusing [Wood 1988]

Protein in Podophyllum peltatum: studied in [Dayan 2003]
Natural substrates and products in Podophyllum peltatum: podophyllotoxin-4-O-beta-D-glucopyranoside + H2O -> podophyllotoxin + beta-D-glucose [Dayan 2003]
Substrates and products in Podophyllum peltatum: epipodophyllotoxin-4-O-beta-D-glucopyranoside + H2O -> epipodophyllotoxin + beta-D-glucose (85% of activity with podophyllotoxin-4-O-beta-D-glucopyranoside) [Dayan 2003]; laminaribiose + H2O -> beta-D-glucose + ? (very low activity with cellobiose, cellotriose, cellotetraose, cellopentaose and gentibiose) [Dayan 2003]
Inhibitors (-) in Podophyllum peltatum: AgNO3 (0.5 mM, 81% inhibition, reversible by the addition of 50 mM beta-mercaptoethanol) [Dayan 2003]; HgCl2 (0.5 mM, 77% inhibition, reversible by the addition of 50 mM beta-mercaptoethanol) [Dayan 2003]
Specific activity in Podophyllum peltatum: 75800 µmol/min/mg [Dayan 2003]
Source tissue in Podophyllum peltatum: leaf [Dayan 2003]
pH optimum in Podophyllum peltatum: 5 [Dayan 2003]
pH range in Podophyllum peltatum: 3-9 (approx. 50% of maximal activity at pH 4.0 and pH 6.0, respectively) [Dayan 2003]
Temperature optimum in Podophyllum peltatum: 45 °C [Dayan 2003]
Temperature range in Podophyllum peltatum: 10-60 °C (approx. 50% of maximal activity at 30°C, approx. 10% of maximal activity at 60°C) [Dayan 2003]
Thermal stability in Podophyllum peltatum: approx. 20% loss of activity after 120 min [Dayan 2003]; 45 °C (50% loss of activity after 80 min) [Dayan 2003]; 55 °C (50% loss of activity after 15 min) [Dayan 2003]
Purification in Podophyllum peltatum: quartenary amine column, Phenyl Sepharose [Dayan 2003]

Protein in Rosa x damascena: studied in [Sakai 2008]
Natural substrates and products in Rosa x damascena: 2-phenylethyl beta-D-glucopyranoside + H2O -> 2-phenylethanol + beta-D-glucose (product: 2-phenylethanol is a flower sent compound) [Sakai 2008]
Substrates and products in Rosa x damascena: (S)-citronellyl beta-D-glucopyranoside + H2O -> (S)-citronellol + beta-D-glucose (high activity, no activity with (S)-citronellyl beta-D-galactopyranoside or (S)-citronellyl beta-D-xylopyranoside) [Sakai 2008]; (Z)-3-hexenyl beta-D-glucopyranoside + H2O -> (Z)-3-hexenol + beta-D-glucose (high activity, no activity with (Z)-3-hexenyl beta-D-galactopyranoside or Z-3-hexenyl beta-D-xylopyranoside) [Sakai 2008]; 2-phenylethyl beta-D-glucopyranoside + H2O -> 2-phenylethanol + beta-D-glucose (best substrate, poor activity with 2-phenylethyl beta-D-galactopyranoside, no activity with 2-phenylethyl beta-D-xylopyranoside) [Sakai 2008]; 4-nitrophenyl beta-D-glucopyranoside + H2O -> 4-nitrophenol + beta-D-glucose (poor activity with 4-nitrophenyl-beta-D-galactopyranoside, no activity with 4-nitrophenyl-beta-D-xylopyranoside) [Sakai 2008]; the enzyme is highly specificic for beta-D-glucopyranosides, no activity with alpha-D-glucopyranosides [Sakai 2008]
Inhibitors (-) in Rosa x damascena: 2-phenyl-N-glucosyl-acetamidium bromide [Sakai 2008]
Specific activity in Rosa x damascena: 1.1 µmol/min/mg (purified enzyme) [Sakai 2008]
Source tissue in Rosa x damascena: flower [Sakai 2008]; petal [Sakai 2008]
pH optimum in Rosa x damascena: 6 [Sakai 2008]
Temperature optimum in Rosa x damascena: 35 °C [Sakai 2008]
pH stability in Rosa x damascena: 5-7.5 (purified enzyme, most stable at pH 7.5, inactivation below pH 5.0) [Sakai 2008]
Thermal stability in Rosa x damascena: 45 °C (purified enzyme, inactivation above) [Sakai 2008]
Purification in Rosa x damascena: native enzyme 36fold from petals to homogeneity by ammonium sulfate fractionation, two steps of ion exchange chromatography, and ultrafiltration [Sakai 2008]

Protein in Cerrena unicolor: studied in [Lisov 2018]
Substrates and products in Cerrena unicolor: cellobiose + H2O -> D-glucose [Lisov 2018]
KM in Cerrena unicolor: 0.47 mM for cellobiose (pH 5.0, 30°C) [Lisov 2018]
kcat in Cerrena unicolor: 35 s-1 for cellobiose (pH 5.0, 30°C) [Lisov 2018]
kcat/KM in Cerrena unicolor: 74.4 mM-1 s-1 for cellobiose (pH 5.0, 30°C) [Lisov 2018]
Specific activity in Cerrena unicolor: 114 µmol/min/mg (pH 5.0, 30°C) [Lisov 2018]
Function in Cerrena unicolor: metabolism (the interaction of cellobiose dehydrogenase (CDH) and beta-GLU (beta-glucosidase) determines the conversion of cellobiose to cellobionolactone or glucose. The formation of cellobionolactone from cellobiose as a result of the action of CDH depends on the availability of quinones (for CDH), which are formed by the interaction of laccase with a phenolic compound. At low quinone concentrations, cellobiose is transformed by beta-GLU to glucose) [Lisov 2018]
Subunits in Cerrena unicolor: monomer (1 * 52000, SDS-PAGE) [Lisov 2018]
Molecular weight in Cerrena unicolor: 47000 Da (gel filtration) [Lisov 2018]
pH optimum in Cerrena unicolor: 6 [Lisov 2018]
pH range in Cerrena unicolor: 3.5-7 (pH 3.5: about 35% of maximal activity, pH 7.0: about 50% of maximal activity) [Lisov 2018]
Temperature optimum in Cerrena unicolor: 35 °C [Lisov 2018]
Temperature range in Cerrena unicolor: 25-55 °C (25°C: about 85% of maximal activity, 55°C: about 65% of maximal activity) [Lisov 2018]
pH stability in Cerrena unicolor: 3-10 (the enzyme retains about 60% activity at pH 3-6 and only 20% activity at pH 10) [Lisov 2018]
Thermal stability in Cerrena unicolor: 60 °C (immidiate loss of activity) [Lisov 2018]
Names used in Cerrena unicolor: beta-glu [Lisov 2018]

Protein in Prunus avium: studied in [Gerardi 2001]
Substrates and products in Prunus avium: o-nitrophenyl-beta-D-glucopyranoside + H2O -> o-nitrophenol + beta-D-glucose [Gerardi 2001]; p-nitrophenyl-beta-D-arabinopyranoside + H2O -> p-nitrophenol + beta-D-arabinose (2% of activity with o-nitrophenyl-beta-D-glucopyranoside) [Gerardi 2001]; p-nitrophenyl-beta-D-fucopyranoside + H2O -> p-nitrophenol + beta-D-fucose (42% of activity with o-nitrophenyl-beta-D-glucopyranoside) [Gerardi 2001]; p-nitrophenyl-beta-D-galactopyranoside + H2O -> p-nitrophenol + beta-D-galactose (54% of activity with o-nitrophenyl-beta-D-glucopyranoside) [Gerardi 2001]; p-nitrophenyl-beta-D-glucopyranoside + H2O -> p-nitrophenol + beta-D-glucose (54% of activity with o-nitrophenyl-beta-D-glucopyranoside) [Gerardi 2001]; p-nitrophenyl-beta-D-xylopyranoside + H2O -> p-nitrophenol + beta-D-xylose (% of activity with o-nitrophenyl-beta-D-glucopyranoside) [Gerardi 2001]; prunasin + H2O -> D-mandelonitrile + beta-D-glucose (57% of activity with o-nitrophenyl-beta-D-glucopyranoside) [Gerardi 2001]
Specific activity in Prunus avium: 27.49 µmol/min/mg [Gerardi 2001]
Localisation in Prunus avium: cytosol [Gerardi 2001]
Subunits in Prunus avium: monomer (1 * 68000, SDS-PAGE) [Gerardi 2001]
Molecular weight in Prunus avium: 68000 Da (1 * 68000, SDS-PAGE) [Gerardi 2001]; 70000 Da (gel filtration) [Gerardi 2001]
pI in Prunus avium: 4.9 (isoelectric focusing) [Gerardi 2001]
Purification in Prunus avium: ammonium sulfate, ion exchange, gel filtration [Gerardi 2001]

Protein in Camellia sinensis: studied in [Li 2005a]
Substrates and products in Camellia sinensis: 4-nitrophenyl beta-D-galactopyranoside + H2O -> 4-nitrophenol + beta-D-galactose (low activity) [Li 2005a]; 4-nitrophenyl beta-D-glucopyranoside + H2O -> 4-nitrophenol + beta-D-glucose [Li 2005a]; no activity with 4-nitrophenyl beta-D-xylopyranoside [Li 2005a]
Specific activity in Camellia sinensis: 2.57 µmol/min/mg (purified enzyme) [Li 2005a]
Source tissue in Camellia sinensis: leaf [Li 2005a]
Subunits in Camellia sinensis: monomer (1 * 41000, SDS-PAGE) [Li 2005a]
Molecular weight in Camellia sinensis: 34000 Da (gel filtration) [Li 2005a]; 41000 Da (1 * 41000, SDS-PAGE) [Li 2005a]
pH optimum in Camellia sinensis: 5.5 [Li 2005a]
pH range in Camellia sinensis: 4-7 [Li 2005a]
Temperature optimum in Camellia sinensis: 50 °C [Li 2005a]
pH stability in Camellia sinensis: 4.5-8 (fairly stable) [Li 2005a]
Thermal stability in Camellia sinensis: 40 °C (stable below) [Li 2005a]
Purification in Camellia sinensis: 117fold to homogeneity from fresh leaves by chilled acetone and ammonium sulfate precipitation, ion exchange chromatography and gel filtration [Li 2005a]

References:
[Nunoura 1996] Nunoura, N.; Ohdan, K.; Yano, T.; Yamamoto, K.; Kumagai, H. Purification and characterization of beta-D-glucosidase (beta-D-fucosidase) from Bifidobacterium berve clb acclimated to cellobiose (1996), Biosci. Biotechnol. Biochem., 60, 188-193.
[Paavilainen 1993] Paavilainen, S.; Hellmann, J.; Korpela, T. Purification, characterization, gene cloning, and sequencing of a new beta-glucosidase from Bacillus circulans subsp. alkalophilus (1993), Appl. Environ. Microbiol., 59, 927-932.
[Hakulinen 2000] Hakulinen, N.; Paavilainen, S.; Korpela, T.; Rouvinen, J. The crystal structure of beta-glucosidase from Bacillus circulans sp. alkalophilus: ability to form long polymeric assemblies (2000), J. Struct. Biol., 129, 69-79.
[Voragen 1988] Voragen, A.G.J.; Beldman, G.; Rombouts, F.M. Cellulases of a mutant strain of Trichoderma viride QM 9414 (1988), Methods Enzymol., 160, 243-251.
[Wood 1988] Wood, T.M. Cellulase of Trichoderma koningii (1988), Methods Enzymol., 160, 221-233.
[Deshpande 1988] Deshpande, V.; Erikson, K.E. 1,4-beta-glucosidases of Sporotrichum pulverulentum (1988), Methods Enzymol., 160, 415-424.
[Yeoh 1986] Yeoh, H.H.; Tan, T.K.; Koh, S.K. Kinetic properties of beta-glucosidase from Aspergillus ornatus (1986), Appl. Microbiol. Biotechnol., 25, 25-28.
[Beldman 1985] Beldman, G.; Searle-Van Leeuwen, M.F.; Rombouts, F.M.; Voragen, F.G.J. The cellulase of Trichoderma viride. Purification, characterization and comparison of all detectable endoglucanases, exoglucanases and beta-glucosidases (1985), Eur. J. Biochem., 146, 301-308.
[Desai 1983] Desai, J.D.; Ray, R.M.; Patel, N.P. Purification and properties of extracellular beta-glucosidase from Scytalidium lignolica (1983), Biotechnol. Bioeng., 25, 307-313.
[Dayan 2003] Dayan, F.E.; Kuhajek, J.M.; Canel, C.; Watson, S.B.; Moraes, R.M. Podophyllum peltatum possesses a beta-glucosidase with high substrate specificity for the aryltetralin lignan podophyllotoxin (2003), Biochim. Biophys. Acta, 1646, 157-163.
[Hornberger 2000] Hornberger, M.; Bottigheimer, U.; Hillier-Kaiser, A.; Kreis, W. Purification and characterization of the cardenolide-specific beta-glucohydrolase CGH II from Digitalis lanata leaves (2000), Plant Physiol. Biochem., 38, 929-936.
[Gerardi 2001] Gerardi, C.; Blando, F.; Santino, A.; Zacheo, G. Purification and characterization of a beta-glucosidase abundantly expressed in ripe sweet cherry (Prunus avium L.) fruit (2001), Plant Sci., 160, 795-805.
[Li 2005a] Li, Y.Y.; Jiang, C.J.; Wan, X.C.; Zhang, Z.Z.; Li, D.X. Purification and partial characterization of beta-glucosidase from fresh leaves of tea plants (Camellia sinensis (L.) O. Kuntze) (2005), Acta Biochim. Biophys. Sin., 37, 363-370.
[Byeon 2005] Byeon, G.M.; Lee, K.S.; Gui, Z.Z.; Kim, I.; Kang, P.D.; Lee, S.M.; Sohn, H.D.; Jin, B.R. A digestive beta-glucosidase from the silkworm, Bombyx mori: cDNA cloning, expression and enzymatic characterization (2005), Comp. Biochem. Physiol. B, 141, 418-427.
[Gurielidze 2004] Gurielidze, K.; Gogoberidze, M.; Dadeshidze, I.; Vardosanidze, M.; Djaoshvili, M.; Lomkatsi, N. Tissue and subcellular localization of oligofurostanosides and their specific degrading beta-glucosidase in Dioscorea caucasica Lipsky (2004), Phytochemistry, 65, 555-559.
[Sakai 2008] Sakai, M.; Tomita, S.; Hirata, H.; Asai, T.; Dohra, H.; Hara, M.; Watanabe, N. Purification and characterization of beta-glucosidase involved in the emission of 2-phenylethanol from rose flowers (2008), Biosci. Biotechnol. Biochem., 72, 219-221.
[Morant 2008] Morant, A.V.; Bjarnholt, N.; Kragh, M.E.; Kjaergaard, C.H.; Jorgensen, K.; Paquette, S.M.; Piotrowski, M.; Imberty, A.; Olsen, C.E.; Moller, B.L.; Bak, S. The beta-glucosidases responsible for bioactivation of hydroxynitrile glucosides in Lotus japonicus (2008), Plant Physiol., 147, 1072-91.
[Sorensen 2013] Sorensen, A.; Luebeck, M.; Luebeck, P.S.; Ahring, B.K. Fungal beta-glucosidases: a bottleneck in industrial use of lignocellulosic materials (2013), Biomolecules, 3, 612-631.
[Liu 2017] Liu, Y.; Li, R.; Wang, J.; Zhang, X.; Jia, R.; Gao, Y.; Peng, H. Increased enzymatic hydrolysis of sugarcane bagasse by a novel glucose- and xylose-stimulated beta-glucosidase from Anoxybacillus flavithermus subsp. yunnanensis E13T (2017), BMC Biochem., 18, 004 .
[Lisov 2018] Lisov, A.V.; Belova, O.V.; Vinokurova, N.G.; Semashko, T.V.; Lobanok, A.G.; Leontievsky, A.A. Transformation of cellobiose during the interaction of cellobiose dehydrogenase and beta-glucosidase of Cerrena unicolor (2018), J. Basic Microbiol., 58, 322-330 .